Pathway figure: Possible Roles of MPK6 Signaling in Arabidopsis.At least three cascades, MKK2–MPK6, MKK4/MKK5–MPK6, and MKK3–MPK6, function in Arabidopsis
Paper: The Mitogen-Activated Protein Kinase Cascade MKK3–MPK6 Is an Important Part of the Jasmonate Signal Transduction Pathway in Arabidopsis. Fuminori Takahashi, et al. Plant Cell. 2007 Mar;19(3):805-818. PMC1867372, Figure 7
Possible Homo sapiens genes, matched automatically to the figure's text: ETF1, MAP2K4, MAP2K3

Caption: Possible Roles of MPK6 Signaling in Arabidopsis.At least three cascades, MKK2–MPK6, MKK4/MKK5–MPK6, and MKK3–MPK6, function in Arabidopsis. Each plays a specific role in response to different stimuli, and the cascades transduce their signals to adapt to various environmental changes by crosstalking with each other. The MKK2–MPK6 cascade regulates cold and salt stress-responsive genes, the MKK4/MKK5–MPK6 cascade regulates pathogen-responsive genes by activating ET biosynthesis, and the novel MKK3–MPK6 cascade regulates JA signaling. The JA-activated MKK3–MPK6 signal negatively regulates the JA pathway and affects JA-dependent gene expression and root growth sensitivity through ATMYC2.
